Pathway figure: Mass spectrometry-based quantification of the cellular response to ultraviolet radiation in HeLa cells
Paper: Mass spectrometry-based quantification of the cellular response to ultraviolet radiation in HeLa cells. Hong Xu, et al. PLoS One. 2017;12(11):e0186806. PMC5695813, F5
Candidate Homo sapiens genes, from OCR of the figure and alias matching: ERCC5, CDK7, RAD23A, RAD23B, XPC, MPG, UNG, CETN2, XRCC1, RPA1, PARP2, POLE, LIG3, MSH6, RFC1, EXO1, RFC3

Caption: Diamond represents mismatch repair proteins, ellipse represents base excision repair proteins and rectangle stands for nucleotide excision repair proteins. The different colors represent different ratios of phosphorylation level from -2 to +2.
